Pathway figure: The serine synthesis pathway and downstream anabolic reactions of serine
Paper: A novel small-molecule inhibitor of 3-phosphoglycerate dehydrogenase. Edouard Mullarky, et al. Mol Cell Oncol. 2016 Jul;3(4):e1164280. PMC4972100, F1
Text mining of the figure suggests these Homo sapiens genes: PHGDH, PSAT1, PSPH

Caption: The serine synthesis pathway and downstream anabolic reactions of serine. Serine can be imported from the extracellular space by amino acid exchangers that trade extracellular serine for an intracellular amino acid (AA). Alternatively, serine can be synthesized de novo from glucose via the phosphoserine pathway in three reactions: first, PHGDH oxidizes 3-phosphoglycerate (3-PG) using an NAD+ cofactor to give phosphohydroxy pyruvate (P-Pyr); second, phosphoserine aminotransferase (PSAT1) transaminates P-Pyr to phosphoserine (P-Ser) using glutamate (Glu) as the nitrogen donor; finally, phosphoserine phosphatase (PSPH) hydrolyzes P-Ser to serine. Serine is directly incorporated into proteins and the head groups of certain lipids. Serine hydroxymethyltransferases (SHMTs) catabolize serine to glycine and methylene tetrahydrofolate (THF-CH2) thus charging the intracellular folate pool. Both serine-derived folate one-carbon units and glycine contribute to nucleotide synthesis. The newly identified compound CBR-5884 specifically inhibits PHGDH to abrogate serine synthesis.
